Curated chemical-gene interactions, Comparative Toxicogenomics Database
Organism: Cricetulus griseus

Interactions in context:
- the compound inhibits the reaction [Doxycycline results in increased activity of RORC protein] (PMID 30818834)

Compound: pyrachlostrobin (MeSH C513428)
